MNXR182090: phosphatidylglycerol phosphatase

Reaction: PGP(16:1(9Z)/16:1(9Z)) (MNXM1108461) + H2O (WATER) = 3 H(+) (MNXM1) + phosphatidylglycerol (dihexadec-9-enoyl, n-C16:1) (MNXM739992) + phosphate (MNXM9)
Mass and charge balanced.
Compounds:
- PGP(16:1(9Z)/16:1(9Z)) (MNXM1108461; chebi:169479), C38H72O13P2, charge 0, SMILES CCCCCC/C=C\CCCCCCCC(=O)OC[C@H](COP(=O)(O)OC[C@@H](O)COP(=O)(O)O)OC(=O)CCCCCCC/C=C\CCCCCC
- H2O (WATER; mnx:WATER), H2O, charge 0, SMILES [H]O[H]
- H(+) (MNXM1; mnx:PROTON), H, charge 1, SMILES [H+]
- phosphatidylglycerol (dihexadec-9-enoyl, n-C16:1) (MNXM739992; metacycM:CPD0-2330), C38H70O10P, charge -1, SMILES CCCCCC/C=C/CCCCCCCC(=O)OC[C@H](COP(=O)([O-])OC[C@@H](O)CO)OC(=O)CCCCCCC/C=C/CCCCCC
- phosphate (MNXM9; chebi:43474), HO4P, charge -2, SMILES [H]OP(=O)([O-])[O-]
EC numbers: 3.1.3.27 (phosphatidylglycerophosphatase)

The same reaction in each source database:
- ModelSEED rxn36938 (phosphatidylglycerol phosphatase; PGP phosphatase; PGPPHOSPHA-RXN.c.metaexp.CPD0-2230_CPD0-2330; phosphatidylglycerol phosphate phosphatase; phosphatidylglycerophosphatase; phosphatidylglycerophosphate phosphohydrolase): H2O + Phosphatidylglycerophosphate (dihexadec-9-enoyl, n-C16:1) = Phosphate + phosphatidylglycerol (dihexadec-9-enoyl, n-C16:1)
- ModelSEED rxn36942 (phosphatidylglycerol phosphatase; PGP phosphatase; PGPPHOSPHA-RXN.e.metaexp.CPD0-2230_CPD0-2330; phosphatidylglycerol phosphate phosphatase; phosphatidylglycerophosphatase; phosphatidylglycerophosphate phosphohydrolase): H2O + Phosphatidylglycerophosphate (dihexadec-9-enoyl, n-C16:1) = Phosphate + phosphatidylglycerol (dihexadec-9-enoyl, n-C16:1)
- ModelSEED rxn36946 (phosphatidylglycerol phosphatase; PGP phosphatase; PGPPHOSPHA-RXN.m.metaexp.CPD0-2230_CPD0-2330; phosphatidylglycerol phosphate phosphatase; phosphatidylglycerophosphatase; phosphatidylglycerophosphate phosphohydrolase): H2O + Phosphatidylglycerophosphate (dihexadec-9-enoyl, n-C16:1) = Phosphate + phosphatidylglycerol (dihexadec-9-enoyl, n-C16:1)
- ModelSEED rxn36950 (phosphatidylglycerol phosphatase; PGP phosphatase; PGPPHOSPHA-RXN.p.metaexp.CPD0-2230_CPD0-2330; phosphatidylglycerol phosphate phosphatase; phosphatidylglycerophosphatase; phosphatidylglycerophosphate phosphohydrolase): H2O + Phosphatidylglycerophosphate (dihexadec-9-enoyl, n-C16:1) = Phosphate + phosphatidylglycerol (dihexadec-9-enoyl, n-C16:1)
